EC 1.13.11.6: 3-hydroxyanthranilate 3,4-dioxygenase (BRENDA) (part 1 of 2)
Reaction: 3-Hydroxyanthranilate + O2 = 2-amino-3-carboxymuconate semialdehyde
Class: Oxidoreductases > Acting on single donors with incorporation of molecular oxygen (oxygenases) > With incorporation of two atoms of oxygen
Synonyms: 3-HAD, 3-HAO, 3-hydroxyanthranilate 3,4-dioxygenase, 3-hydroxyanthranilate oxygenase, 3-hydroxyanthranilic acid oxidase, 3-hydroxyanthranilic acid oxygenase, 3-hydroxyanthranilic oxygenase, 3HAO, EC 1.13.1.6, HAD, oxygenase, 3-hydroxyanthranilate 3,4-di-
BRENDA pathways: tryptophan metabolism
KEGG pathways: Tryptophan metabolism
MetaCyc pathways: 2-nitrobenzoate degradation I; L-tryptophan degradation XI (mammalian, via kynurenine); L-tryptophan degradation XII (Geobacillus); L-tryptophan degradation to 2-amino-3-carboxymuconate semialdehyde

Protein in Bos taurus: studied in [Decker 1961, Koontz 1976, Nandi 2003]; HAAO (Q0VCA8) [Dilovic 2009]
Natural substrates and products in Bos taurus: 3-hydroxyanthranilate + O2 -> 2-amino-3-carboxymuconate semialdehyde [Nandi 2003]; 2-amino-3-hydroxybenzoic acid + O2 -> 2,3-pyridinedicarboxylic acid + H2O (product: intermediate 2-amino-3-carboxymuconic acid semialdehyde) [Dilovic 2009]
Substrates and products in Bos taurus: 3-hydroxyanthranilate + O2 -> 2-amino-3-carboxymuconate semialdehyde [Decker 1961, Koontz 1976]; 3-hydroxy-4-methylanthranilic acid + O2 -> ? [Nandi 2003]
Metals and ions in Bos taurus: (NH4)2SO4 (the most effective salt, the optimal concentration is 0.035 M) [Decker 1961]; Fe2+ (solvent, acid and heat function to modify the protein configuration so that ferrous ions can be bound to the enzyme to generate the most active form) [Decker 1961]; HCl (during purification of enzyme treatment with acid was used) [Decker 1961]; MgCl2 [Decker 1961]; NaCl [Decker 1961]; Fe2+ (one Fe2+ per active site) [Koontz 1976]; Fe3+ (does not seem to bind to the enzyme) [Koontz 1976]
Activators (+) in Bos taurus: Triton X-100 [Decker 1961]
Inhibitors (-) in Bos taurus: p-chloromercuribenzoate [Decker 1961]; 6-chloro-3-hydroxyanthranilic acid (5-20 mM, loss of enzymatic activity as a function of the inhibitor concentration) [Nandi 2003]; anthranilic acid (competitive inhibition) [Nandi 2003]; quinolinic acid (competitive inhibition) [Nandi 2003]
Ki in Bos taurus: 1.8 mM for quinolinic acid (for the pI 5.6 enzyme) [Nandi 2003]; 2 mM for anthranilic acid (for the pI 4.98 enzyme) [Nandi 2003]; 4.9 mM for anthranilic acid (for the pI 4.98 enzyme) [Nandi 2003]; 6.5 mM for anthranilic acid (for the pI 5.6 enzyme) [Nandi 2003]; 12 mM for 6-chloro-3-hydroxyanthranilic acid [Nandi 2003]
KM in Bos taurus: 0.021 mM for 3-hydroxyanthranilic acid [Decker 1961]; 16-19 mM for 3-Hydroxyanthranilate [Nandi 2003]; 36-57 mM for 3-hydroxy-4-methylanthranilic acid [Nandi 2003]
Specific activity in Bos taurus: reaches a maximum after 10 min at acid pH [Decker 1961]; 140 µmol/min/mg [Koontz 1976]; 115.7 µmol/min/mg (last purification step) [Nandi 2003]
Source tissue in Bos taurus: liver [Decker 1961, Nandi 2003]; kidney [Koontz 1976, Dilovic 2009]
Subunits in Bos taurus: monomer (1 * 33000-34000, gel filtration) [Nandi 2003]; monomer (1 * 33000, SDS-PAGE, 286 amino acids, 2 domains that represent the dimers of the prokaryote enzyme structure which is also conserved in simple eukaryotes) [Dilovic 2009]
Molecular weight in Bos taurus: 34000 Da (gel filtration, readily aggregates to form inactive higher molecular weight oligomers) [Koontz 1976]; 32520 Da (PAGE in nondenaturing conditions, pI 4.98 enzyme) [Nandi 2003]; 32570 Da (PAGE in nondenaturing conditions, pI 5.6 enzyme) [Nandi 2003]; 33000 Da (SDS-PAGE, for the two active enzyme solutions obtained from hydroxyapatite column) [Nandi 2003]; 33000-34000 Da (gel filtration) [Nandi 2003]; 33000 Da (SDS-PAGE, nondenaturating PAGE resolves two components, purified by FPLC on protein PakGlass DEAE-4 PW column, one component is N-terminally truncated annexin IV) [Dilovic 2009]
pH optimum in Bos taurus: 6.9-7.4 [Nandi 2003]
pH range in Bos taurus: at pH 3.4: the enzyme is in a form which can bind substrate but is enzymatically inactive, at pH 6.5: active form of enzyme [Decker 1961]
Temperature range in Bos taurus: 55 °C (activation by heating at 55°C for 5 min) [Decker 1961]
pI in Bos taurus: 4.98 (chromatofocusing in PBE 94 gel exchanger and polybuffer 74, pH 4-7.4) [Nandi 2003]; 5.6 (chromatofocusing in PBE 94 gel exchanger and polybuffer 74, pH 4-7.4) [Nandi 2003]
pH stability in Bos taurus: 10 (4°C, half-life: 3 days) [Decker 1961]
Thermal stability in Bos taurus: 4 °C (stable for a month, in Tris-maleate buffer, pH 6.5) [Nandi 2003]
Storage in Bos taurus: -15°C, in 0.01 M Tris buffer, pH 7.0, 4 days, no loss of activity [Decker 1961]; 4°C, overnight, about 75% loss of activity [Decker 1961]; -90°C, frozen in dry ice-ethanol bath, partially purified enzyme is stable for at least 1 month, purified enzyme is unstable [Koontz 1976]; 0°C, 0.01 M collidine chloride, 0.01 M potassium chloride, pH 6.5, about 15% loss of activity after 1 month, purified enzyme [Koontz 1976]
Organic solvents in Bos taurus: drastic change in the Km of the enzyme in the presence of dimethylglutarate buffer [Decker 1961]
Crystal structure in Bos taurus: first vapor diffusion with sitting drop method starting from protein concentration of 10 mg/ml in 32% (NH4)2SO4, 0.1 M sodium acetate, 10 mM 2-mercaptoethanol, pH 5, subsequently, crystals can be obtained by seeding starting from fragments of first crystallization experiments using 40% (NH4)2SO4, Tris-HCl, 40 mM MgCl2, 3% MPD, pH 8 as precipitant [Dilovic 2009]
Purification in Bos taurus: succesive size exclusion and affinity columns [Nandi 2003]; bovine kidney homogenized in 0.1 M potassium dihydrogen phosphate buffer with 20% glycerol and 3 mM 2-mercaptoethanol, pH 7.4, centrifuged, protein fraction of supernatant that precipitates from 34-62% saturated (NH4)2SO4 is resuspended in 5 mM potassium dihydrogen phosphate buffer with 20% glycerol and 3 mM 2-mercaptoethanol, pH 7.4, dialyzed against same buffer containing protease inhibitor PMSF (0.1 mM), applied to DEAE Sephadex A-50 column, fractions with enzyme activity pooled and concentrated by precipitation with 80%-saturated (NH4)2SO4, dialyzed against 10 mM Tris-HCl with 20% glycerol and 3 mM 2-mercaptoethanol, pH 7.4, applied to Blue-Sepharose CL-4B column, concentration of active fractions by ultrafiltration through YM-10 membrane [Dilovic 2009]
Names used in Bos taurus: 3-hydroxyanthranilate 3,4-dioxygenase [Dilovic 2009]; 3HAO [Dilovic 2009]

Protein in Rattus norvegicus: studied in [Foster 1986, Okuno 1987, Walsh 1991, Malherbe 1994, Cesura 1996, Agrawal 2001, Comai 2005]; Sprague Dawley [Roberts 1994, Fornstedt-Wallin 1999, Roberts 1995]; Wistar strain [Maharaj 2006]
Natural substrates and products in Rattus norvegicus: 3-hydroxyanthranilate + O2 -> 2-amino-3-carboxymuconate semialdehyde (in mammalian peripheral organs the enzyme constitutes a link in the catabolic pathway of tryptophan to NAD+) [Foster 1986]; 3-hydroxyanthranilate + O2 -> 2-amino-3-carboxymuconate semialdehyde (biosynthetic enzyme of the endogenous excitotoxin quinolinic acid) [Okuno 1987]
Substrates and products in Rattus norvegicus: 3-hydroxyanthranilate + O2 -> 2-amino-3-carboxymuconate semialdehyde (high selectivity for substrate; product: reacts spontaneously to quinolinic acid) [Foster 1986]; 3-hydroxyanthranilate + O2 -> 2-amino-3-carboxymuconate semialdehyde (product: reacts spontaneously to quinolinic acid) [Okuno 1987, Malherbe 1994, Roberts 1995, Cesura 1996]; 3-hydroxyanthranilate + O2 -> 2-amino-3-carboxymuconate semialdehyde [Walsh 1991, Roberts 1994, Fornstedt-Wallin 1999, Maharaj 2006]
Metals and ions in Rattus norvegicus: Fe2+ (requirement) [Foster 1986]
Inhibitors (-) in Rattus norvegicus: not at a concentration of 0.5 mM: L-tryptophan, quinolinic acid, kynurenic acid, nicotinic acid mononucleotide, picolinic acid, phthalic acid, glutaric acid, L-aspartic acid, L-glutamic acid, N-methyl-D-aspartic acid, kainic acid [Foster 1986]; 4-Bromo-3-hydroxyanthranilic acid (competitive) [Walsh 1991]; 4-Chloro-3-hydroxyanthranilic acid (competitive) [Walsh 1991]; 4-Fluoro-3-hydroxyanthranilic acid (competitive) [Walsh 1991]; 4,6-dibromo-3-hydroxyanthranilic acid (NCR-631, characterization of in vivo effects, reversible inhibition with short half-life following systematic administration) [Fornstedt-Wallin 1999]; 4-Bromo-3-hydroxyanthranilic acid [Cesura 1996]; both geometrical end electronic structural feature of 4,5- and 4,6-disubstituted and 4,5,6-trisubstituted 3-hydroxyanthranilic derivates play an important role in the inhibitory potency [Agrawal 2001]; acetaminophen [Maharaj 2006]; Acetylsalicylic acid [Maharaj 2006]
Ki in Rattus norvegicus: 0.00003 mM for 4-Chloro-3-hydroxyanthranilic acid (competitive) [Walsh 1991]; 0.00004 mM for 4-Bromo-3-hydroxyanthranilic acid (competitive) [Walsh 1991]; 0.00019 mM for 4-Fluoro-3-hydroxyanthranilic acid (competitive) [Walsh 1991]
KM in Rattus norvegicus: 0.003-0.0036 mM for 3-hydroxyanthranilic acid [Foster 1986, Okuno 1987]; 0.002 mM for 3-hydroxyanthranilic acid [Cesura 1996]
Specific activity in Rattus norvegicus: 0.0003 µmol/min/mg (brain) [Okuno 1987]; 0.0075 µmol/min/mg (liver) [Okuno 1987]; 7.5 µmol/min/mg [Okuno 1987]
Localisation in Rattus norvegicus: soluble [Foster 1986]
Source tissue in Rattus norvegicus: brain (regional distribution) [Foster 1986]; brain (relatively small amounts) [Okuno 1987]; liver [Okuno 1987, Walsh 1991, Malherbe 1994]; astrocyte [Roberts 1994, Fornstedt-Wallin 1999]; brain [Fornstedt-Wallin 1999, Agrawal 2001]; plasma [Fornstedt-Wallin 1999]; kidney (activity is low in newborn, significantly incrEases and remains elevated through the following ages) [Comai 2005]; liver (specific activity progressively and significantly increases from newborns to 12 months of age) [Comai 2005]; hippocampus [Maharaj 2006]
Subunits in Rattus norvegicus: monomer (1 * 37000-38000, SDS-PAGE) [Okuno 1987]; monomer (1* 32589 or 32627, ion spray MS) [Cesura 1996]
Molecular weight in Rattus norvegicus: 37000-38000 Da (gel filtration, SDS-PAGE, sucrose density gradient centrifugation) [Okuno 1987]; 32600 Da (immunoblot analysis, recombinant enzyme) [Malherbe 1994]; 32590 Da (ion spray MS, recombinant enzyme) [Cesura 1996]; 32630 Da (ion spray MS) [Cesura 1996]
pH optimum in Rattus norvegicus: 6 [Foster 1986]; 6.5 [Okuno 1987]; pI: 5.2 [Cesura 1996]
pH range in Rattus norvegicus: 4.5-7 (at pH 4.5: about 70% of activity maximum, at pH 7.0: about 50% of activity maximum) [Foster 1986]; 5-7 [Okuno 1987]
Temperature optimum in Rattus norvegicus: 30 °C (assay at) [Foster 1986]
Storage in Rattus norvegicus: -80°C, as homogenate stable for 2 months [Foster 1986]
Cloning in Rattus norvegicus: expression in human embryonic kidney HEK-293 [Malherbe 1994, Cesura 1996]
Purification in Rattus norvegicus: pure liver enzyme, partielly purified brain enzyme [Okuno 1987]
Application in Rattus norvegicus: medicine (plays a role in disorders, associated with altered tissue levels of quinolinic acid) [Malherbe 1994]
Names used in Rattus norvegicus: 3-hydroxyanthranilate 3,4-dioxygenase [Comai 2005]; 3-HAO [Maharaj 2006]; 3-hydroxyanthranilic acid oxygenase [Maharaj 2006]

Protein in Homo sapiens: studied in [Calderone 2002]; HAAO (P46952) [Pidugu 2017, Brkic 2015]
Reaction and mechanism in Homo sapiens: 3-hydroxyanthranilate + O2 = 2-amino-3-carboxymuconate semialdehyde (mechanism) [Calderone 2002]; 3-hydroxyanthranilate + O2 = 2-amino-3-carboxymuconate semialdehyde (the 3HAO reaction is initiated by substrate binding, which induces closure of the active site. Oxygen then binds to the active-site iron. Transfer of an electron from the active-site iron to oxygen creates an oxygen radical, thereby facilitating the addition of both O atoms to 3-HANA and forming 2-amino-3-carboxymuconic 6-semialdehyde (ACMS), an active intermediate. ACMS then spontaneously cyclizes to form quinolinic acid) [Pidugu 2017]
Natural substrates and products in Homo sapiens: 3-hydroxyanthranilate + O2 -> 2-amino-3-carboxymuconate semialdehyde [Calderone 2002, Pidugu 2017, Brkic 2015]
Substrates and products in Homo sapiens: 3-hydroxyanthranilate + O2 <=> 2-amino-3-carboxymuconate semialdehyde [Calderone 2002]
Metals and ions in Homo sapiens: Fe2+ (requirement) [Calderone 2002]; Fe2+ (a non-heme iron-containing enzyme, binding structure, overview) [Pidugu 2017]; comparison of the active sites of Fe(III)-h3HAO and Zn(II)-h3HAO enzymes, overview [Pidugu 2017]; Fe2+ (a non-heme iron-containing enzyme) [Brkic 2015]
Inhibitors (-) in Homo sapiens: Cd2+ [Calderone 2002]; not: Mn2+, Ni2+, Cu2+, Re3+, Os3+, Pb2+ [Calderone 2002]; Zn2+ [Calderone 2002]; Zn2+ (binds at the active site, binding structure, overview) [Pidugu 2017]
Function in Homo sapiens: metabolism (3-hydroxyanthranilate 3,4-dioxygenase (3HAO) is an enzyme in the microglial branch of the kynurenine pathway of tryptophan degradation) [Pidugu 2017]; residue Met35 is involved in interactions with substrates and inhibitors [Pidugu 2017]; physiological function (enzyme 3HAO is a non-heme iron-containing, ring-cleaving extradiol dioxygenase that catalyzes the addition of both atoms of O2 to the kynurenine pathway metabolite 3-hydroxyanthranilic acid (3-HANA) to form quinolinic acid. Quinolinic acid is a highly potent excitotoxin that is implicated in a number of neurodegenerative conditions) [Pidugu 2017]; enzyme molecular modeling, the water population of the active site, and the protein flexibility as well as the amino acid residues interaction networks are relevant for the enzyme activity, hybrid quantum-mechanics/molecular-mechanics (QM/MM) calculations [Brkic 2015]; physiological function (the enzyme catalyses the cleavage of the benzene ring of 3-hydroxyanthranilic acid (3-Ohaa), an intermediate in the kynurenine pathway) [Brkic 2015]
Localisation in Homo sapiens: soluble [Calderone 2002]
Variants in Homo sapiens: Q105A (site-directed mutagenesis, the mutation affects the enzyme activity, the protein structure, particularly the active site architecture and the metal ion environment, and the substrate binding) [Brkic 2015]; R43A (site-directed mutagenesis, the mutation affects the enzyme activity, the protein structure, particularly the active site architecture and the metal ion environment, and the substrate binding) [Brkic 2015]; R95A (site-directed mutagenesis, the mutation affects the enzyme activity, the protein structure, particularly the active site architecture and the metal ion environment, and the substrate binding) [Brkic 2015]
Molecular weight in Homo sapiens: 36000 Da (SDS-PAGE) [Calderone 2002]
Crystal structure in Homo sapiens: purified recombinant detagged enzyme in complex with Zn2+ or Fe2+, protein with zinc sulfate or iron sulfate best from 0.1 M HEPES, pH 7.5, 2% PEG 400, and 2.0 M ammonium sulfate., in 2-7 days, X-ray diffraction structure determination and analysis at 1.75-1.88 A resolution, modeling [Pidugu 2017]
Cloning in Homo sapiens: expression in Escherichia coli [Calderone 2002]; recombinant expression of His6-MBP-tagged enzyme in Escherichia coli [Pidugu 2017]
Purification in Homo sapiens: recombinant His6-MBP-tagged enzyme from Escherichia coli by nickel affinity chromatography and cleavage of the His-tag by TEV protease, elimination of the tags by nickel affinity and amylose affinity chromatography, te final step is gel filtration [Pidugu 2017]
Application in Homo sapiens: drug development (the enzyme is a target for pharmacological downregulation because it is involved in formation of quinolinic acid, a highly potent excitotoxin implicated in a number of neurodegenerative conditions) [Pidugu 2017]; pharmacology (the enzyme is a target for pharmacological downregulation because it is involved in formation of quinolinic acid, a highly potent excitotoxin implicated in a number of neurodegenerative conditions) [Pidugu 2017]; drug development (the enzyme is a a potential target in treating numerous disorders related to the concentration of quinolinic acid, the kynurenine pathway product) [Brkic 2015]
Names used in Homo sapiens: 3-hydroxyanthranilic acid oxygenase [Pidugu 2017]; 3HAO [Pidugu 2017]

Protein in Cupriavidus metallidurans: recombinantly expressed in Escherichia coli [Colabroy 2005, Zhang 2005]; nbaC (Q1LCS4) [Yang 2018, Wang 2020]
Natural substrates and products in Cupriavidus metallidurans: 3-hydroxyanthranilate + O2 -> 2-amino-3-carboxymuconate semialdehyde [Yang 2018]
Substrates and products in Cupriavidus metallidurans: 3-hydroxyanthranilate + O2 -> 2-amino-3-carboxymuconate semialdehyde (product: the enzymatic product subsequently cyclizes to quinolinate) [Colabroy 2005]; 3-hydroxyanthranilate + O2 -> 2-amino-3-carboxymuconate semialdehyde [Zhang 2005, Wang 2020]; 3-hydroxyanthranilate + O2 -> 2-amino-3-carboxymuconate semialdehyde (the enzyme employs loop dynamics to accommodate two substrates with disparate polarities) [Yang 2018]
Metals and ions in Cupriavidus metallidurans: Fe (each monomer contains two iron binding sites. The catalytic iron is buried deep inside the beta-barrel with His51, Glu57, and His95 serving as ligands. The other iron site forms an FeS4 center close to the solvent surface in which the sulfur atoms are provided by Cys125, Cys128, Cys162, and Cys165. The two iron sites are separated by 24 A) [Zhang 2005]; Iron (enhanced hydrophobicity at the iron center results from the concerted loop movements after the binding of the primary substrate) [Yang 2018]; Iron (nonheme iron-based enzyme) [Wang 2020]
Inhibitors (-) in Cupriavidus metallidurans: 4-Chloro-3-hydroxyanthranilate (the inactivation results in the consumption of 2 equivalents of oxygen and the production of superoxide. The inhibitor stimulates the oxidation of the active site Fe(II) to the catalytically inactive Fe(III) oxidation state. The inactivated enzyme can be reactivated by treatment with DTT and FeI(II). The nhibitor does not form an adduct with the enzyme. Four conserved cysteines are oxidized to two disulfides (Cys125-Cys128 and Cys162-Cys165) during the inactivation reaction. These results are consistent with a mechanism in which the enzyme, complexed to the inhibitor and O2, generates superoxide which subsequently dissociates, leaving the inhibitor and the oxidized iron center at the active site) [Colabroy 2005]; 4-Chloro-3-hydroxyanthranilate [Zhang 2005]
KM in Cupriavidus metallidurans: 0.0102 mM for 3-Hydroxyanthranilate (pH 7.2, mutant enzyme E110A) [Zhang 2005]; 0.0224 mM for 3-Hydroxyanthranilate (pH 7.2, wild-type enzyme) [Zhang 2005]; 0.147 mM for 3-Hydroxyanthranilate (pH 7.2, mutant enzyme R47A) [Zhang 2005]; 0.872 mM for 3-Hydroxyanthranilate (pH 7.2, mutant enzyme R99A) [Zhang 2005]
kcat in Cupriavidus metallidurans: 0.0046 s-1 for 3-Hydroxyanthranilate (pH 7.2, mutant enzyme R99A) [Zhang 2005]; 0.012 s-1 for 3-Hydroxyanthranilate (pH 7.2, mutant enzyme E110A) [Zhang 2005]; 0.022 s-1 for 3-Hydroxyanthranilate (pH 7.2, mutant enzyme R47A) [Zhang 2005]; 25 s-1 for 3-Hydroxyanthranilate (pH 7.2, wild-type enzyme) [Zhang 2005]
Variants in Cupriavidus metallidurans: E110A (kcat/Km is 954fold lower than wild-type enzyme) [Zhang 2005]; R47A (kcat/Km is 7440fold lower than wild-type enzyme. Mutant enzyme shows substrate inhibition) [Zhang 2005]; R99A (kcat/Km is 22320fold lower than wild-type enzyme) [Zhang 2005]; I142A (the variant cannot form a closed conformation and has a substantially higher Km for O2 than wild-type enzyme) [Yang 2018]; I142P (the variant cannot form a closed conformation and has a substantially higher Km for O2 than wild-type enzyme) [Yang 2018]; N27A (the variant cannot form a closed conformation and has a substantially higher Km for O2 than wild-type enzyme) [Yang 2018]
Crystal structure in Cupriavidus metallidurans: hanging drop method [Zhang 2005]; hanging-drop method [Yang 2018]; seven catalytic intermediates are kinetically and structurally resolved in the crystalline state, and each accompanies protein conformational changes at the active site. Among them, a monooxygenated, seven-membered lactone intermediate as a monodentate ligand of the iron center at 1.59 A resolution is captured, which presumably corresponds to a substrate-based radical species observed by EPR using a slurry of small-sized single crystals. Other structural snapshots determined at around 2.0 A resolution include monodentate and subsequently bidentate coordinated substrate, superoxo, alkylperoxo, and two metal-bound enol tautomers of the unstable dioxygenase product [Wang 2020]
Names used in Cupriavidus metallidurans: HAO [Yang 2018, Wang 2020]

Protein in Pseudomonas fluorescens: nbaC (Q83V26) [Muraki 2003]
Natural substrates and products in Pseudomonas fluorescens: 3-hydroxyanthranilate + O2 -> 2-amino-3-carboxymuconate semialdehyde [Muraki 2003]
Substrates and products in Pseudomonas fluorescens: no detectable activity with 3-amino-4-hydroxybenzoic acid, 4-aminoresorcinol, 2-amino-m-cresol, 4-amino-3-hydroxybenzoic acid, 3-aminosalicylic acid, 6-amino-m-cresol, 3-methylcatechol, 4-methylcatechol, 1,2,4-trihydroxybenzene, 2,3-dihydroxybenzoic acid, 4-amino-m-cresol, 5-aminosalicylic acid, gentisic acid, homogentisic acid, 2-amino-4-chlorophenol, 2-amino-p-cresol, catechol, 1,2,3-trihydroxybenzene, protocatechuic acid, hydroquinone as substrates [Muraki 2003]
Metals and ions in Pseudomonas fluorescens: Fe2+ (needed for catalytic activity) [Muraki 2003]
Inhibitors (-) in Pseudomonas fluorescens: 1,10-phenanthroline (Fe2+ chelator, 1 mM, complete inhibition) [Muraki 2003]; 1-ethyl-3-(3-dimethylaminopropyl)carbodiimide methiodide (carboxyl-directed reagent, 1 mM, 26% inhibition) [Muraki 2003]; 2,2'-dipyridyl (Fe2+ chelator, 1 mM, complete inhibition) [Muraki 2003]; Cd2+ (0.1 mM, more than 99% inhibition) [Muraki 2003]; Co2+ (1 mM, 92% inhibition) [Muraki 2003]; Cu2+ (0.1 mM, complete inhibition) [Muraki 2003]; diethyl dicarbonate (modifies histidine residues of catechol dioxygenases, 1 mM, 70% inhibition) [Muraki 2003]; Dithionitrobenzoic acid (cysteine-directed reagent, 1 mM, complete inhibition) [Muraki 2003]; EDTA (1 mM, 99% inhibition) [Muraki 2003]; Fe3+ (0.1 mM, 82% inhibition) [Muraki 2003]; iodoacetate (cysteine-directed reagent, 1 mM, 42% inhibition) [Muraki 2003]; Ni2+ (1 mM, 82% inhibition) [Muraki 2003]; Zn2+ (0.1 mM, 99% inhibition) [Muraki 2003]
Specific activity in Pseudomonas fluorescens: 7.9 µmol/min/mg (3-hydroxyanthranilate as substrate, pH 6.5, 30ºC) [Muraki 2003]
Variants in Pseudomonas fluorescens: H52A (inactive enzyme) [Muraki 2003]; H93A (24.8% activity of the native enzyme) [Muraki 2003]; H96A (inactive enzyme) [Muraki 2003]
Molecular weight in Pseudomonas fluorescens: 21240 Da (predicted from cDNA sequence) [Muraki 2003]; 23800 Da (SDS-PAGE) [Muraki 2003]
Cloning in Pseudomonas fluorescens: expression in Escherichia coli [Muraki 2003]

Protein in Papio ursinus: baboon [Savage 1975]
Natural substrates and products in Papio ursinus: 3-hydroxyanthranilate + O2 -> 2-amino-3-carboxymuconate semialdehyde (enzyme occurs in the metabolic pathway of the conversion of tryptophan to nicotinic acid) [Savage 1975]
Substrates and products in Papio ursinus: 3-hydroxyanthranilate + O2 -> 2-amino-3-carboxymuconate semialdehyde [Savage 1975]; 4-ethyl-3-hydroxyanthranilate + O2 -> 2-amino-3-carboxy-4-ethylmuconate semialdehyde [Savage 1975]; 4-methyl-3-hydroxyanthranilate + O2 -> 2-amino-3-carboxy-4-methylmuconate semialdehyde [Savage 1975]; 4-propyl-3-hydroxyanthranilic acid + O2 -> 2-amino-3-carboxy-4-propylmuconate semialdehyde [Savage 1975]
Metals and ions in Papio ursinus: Fe2+ (requirement) [Savage 1975]
Inhibitors (-) in Papio ursinus: p-chloromercuriphenyl sulfonic acid [Savage 1975]
KM in Papio ursinus: 0.01 mM for 4-Propyl-3-hydroxyanthranilic acid [Savage 1975]; 0.011 mM for 4-ethyl-3-hydroxyanthranilic acid [Savage 1975]; 0.037 mM for 4-methyl-3-hydroxyanthranilic acid [Savage 1975]; 0.105 mM for 3-hydroxyanthranilic acid [Savage 1975]; 0.615 mM for O2 [Savage 1975]
Specific activity in Papio ursinus: 7.8 µmol/min/mg [Savage 1975]
Source tissue in Papio ursinus: liver [Savage 1975]
Subunits in Papio ursinus: monomer (1 * 35000-40000, SDS-PAGE) [Savage 1975]
Molecular weight in Papio ursinus: 35000-40000 Da (gel filtration, SDS-PAGE) [Savage 1975]
pH optimum in Papio ursinus: 7.4-7.6 [Savage 1975]
Temperature optimum in Papio ursinus: 37 °C (assay at) [Savage 1975]
Storage in Papio ursinus: 4°C, overnight, 75% loss of activity [Savage 1975]
Organic solvents in Papio ursinus: enzyme is not stable, when stored frozen in 20 mM Tris-maleate buffer, 1 mM dithiothreitol and 1 mM FeSO4 at pH 6.5 [Savage 1975]

Protein in Saccharomyces cerevisiae: BNA1 (P47096) [Kucharczyk 1998]; studied in [Li 2006]
Natural substrates and products in Saccharomyces cerevisiae: 3-hydroxyanthranilate + O2 -> 2-amino-3-carboxymuconate semialdehyde (in the kynurenine pathway) [Li 2006]
Substrates and products in Saccharomyces cerevisiae: 3-hydroxyanthranilate + O2 -> 2-amino-3-carboxymuconate semialdehyde (product: reacts spontaneously to quinolinic acid) [Kucharczyk 1998]
Cofactors in Saccharomyces cerevisiae: non-heme enzyme [Li 2006]
Metals and ions in Saccharomyces cerevisiae: Fe2+ (non-heme ferrous enzyme) [Li 2006]; Ni2+ (two nickel binding sites per molecule. One of the bound nickel atoms occupies the proposed ferrous-coordinated active site) [Li 2006]
KM in Saccharomyces cerevisiae: 0.0159 mM for 3-hydroxyanthranilic acid (deleted complemented strain) [Kucharczyk 1998]; 0.0192 mM for 3-hydroxyanthranilic acid (wild-type strain) [Kucharczyk 1998]
Specific activity in Saccharomyces cerevisiae: comparison of values of wild-type and deleted complemented strains [Kucharczyk 1998]
Crystal structure in Saccharomyces cerevisiae: hanging drop-vapor diffusion method, 2.4 A resolution [Li 2006]
Cloning in Saccharomyces cerevisiae: Y3HAO protein is subcloned into the pET-28a expression vector from extracted Saccharomyces cerevisiae genomic DNA, and the Y3HAO protein is highly expressed as a soluble protein in Escherichia coli strain BL21(DE3) with a six-residueHis tag attached to its N-terminus [Li 2006]
Purification in Saccharomyces cerevisiae: recombinant [Li 2006]

References:
[Decker 1961] Decker, R.H.; Kang, H.H.; Leach, F.R.; Henderson, L.M. Purification and properties of 3-hydroxyanthranilic acid oxidase (1961), J. Biol. Chem., 236, 3076-3082.
[Koontz 1976] Koontz, W.A.; Shiman, R. Beef kidney 3-hydroxyanthranilic acid oxygenase. Purification, characterization, and analysis of the assay (1976), J. Biol. Chem., 251, 368-377.
[Foster 1986] Foster, A.C.; White, R.J.; Schwarcz, R. Synthesis of quinolinic acid by 3-hydroxyanthranilic acid oxygenase in rat brain tissue in vitro (1986), J. Neurochem., 47, 23-30.
[Okuno 1987] Okuno, E.; Köhler, C.; Schwarcz, R. Rat 3-hydroxyanthranilic acid oxygenase: purification from the liver and immunocytochemical localization in the brain (1987), J. Neurochem., 49, 771-780.
[Walsh 1991] Walsh, J.L.; Todd, W.P.; Carpenter, B.K.; Schwarcz, R. 4-Halo-3-hydroxyanthranilic acids: potent competitive inhibitors of 3-hydroxy-anthranilic acid oxygenase in vitro (1991), Biochem. Pharmacol., 42, 985-990.
[Savage 1975] Savage, N.; Levy, P.R. The purification and some properties of 3-hydroxyanthranilate oxygenase from baboon liver (1975), Int. J. Biochem., 6, 459-466.
[Malherbe 1994] Malherbe, P.; Koehler, C.; Da Prada, M.; Lang, G.; Kiefer, V.; Schwarcz, R.; Lahm, H.W.; Cesura, A.M. Molecular cloning and functional expression of human 3-hydroxyanthranilic-acid dioxygenase (1994), J. Biol. Chem., 269, 13792-13797.
[Roberts 1994] Roberts, R.C.; McCarthy, K.E.; Du, F.; Okuno, E.; Schwarcz, R. Immunocytochemical localization of the quinolinic acid synthesizing enzyme, 3-hydroxyanthranilic acid oxygenase, in the rat substantia nigra (1994), Brain Res., 650, 229-238.
[Fornstedt-Wallin 1999] Fornstedt-Wallin, B.; Lundstrom, J.; Fredriksson, G.; Schwarcz, R.; Luthman, J. 3-Hydroxyanthranilic acid accumulation following administration of the 3-hydroxyanthranilic acid 3,4-dioxygenase inhibitor NCR-631 (1999), Eur. J. Pharmacol., 386, 15-24.
[Roberts 1995] Roberts, R.C.; McCarthy, K.E.; Du, F.; Ottersen, O.P.; Okuno, E.; Schwarcz, R. 3-Hydroxyanthranilic acid oxygenase-containing astrocytic processes surround glutamate-containing axon terminals in the rat striatum (1995), J. Neurosci., 15, 1150-1161.
[Cesura 1996] Cesura, A.M.; Alberati-Giani, D.; Buchli, R.; Broger, C.; Kohler, C.; Vilbois, F.; Lahm, H.W.; Heitz, M.P.; Malherbe, P. Molecular characterization of kynurenine pathway enzymes: 3-Hydroxyanthranilic-acid dioxygenase and kynurenine aminotransferase (1996), Adv. Exp. Med. Biol., 398, 477-483.
[Calderone 2002] Calderone, V.; Trabucco, M.; Menin, V.; Negro, A.; Zanotti, G. Cloning of human 3-hydroxyanthranilic acid dioxygenase in Escherichia coli: characterisation of the purified enzyme and its in vitro inhibition by Zn2+ (2002), Biochim. Biophys. Acta, 1596, 283-292.
[Agrawal 2001] Agrawal, V.K.; Sohgaura, R.; Khadikar, P.V. QSAR study on inhibition of brain 3-hydroxy-anthranilic acid dioxygenase (3-HAO): a molecular connectivity approach (2001), Bioorg. Med. Chem., 9, 3295-3299.
[Kucharczyk 1998] Kucharczyk, R.; Zagulski, M.; Rytka, J.; Herbert, C.J. The yeast gene YJR025c encodes a 3-hydroxyanthranilic acid dioxygenase and is involved in nicotinic acid biosynthesis (1998), FEBS Lett., 424, 127-130.
[Muraki 2003] Muraki, T.; Taki, M.; Hasegawa, Y.; Iwaki, H.; Lau, P.C. Prokaryotic homologs of the eukaryotic 3-hydroxyanthranilate 3,4-dioxygenase and 2-amino-3-carboxymuconate-6-semialdehyde decarboxylase in the 2-nitrobenzoate degradation pathway of Pseudomonas fluorescens strain KU-7 (2003), Appl. Environ. Microbiol., 69, 1564-1572.
[Nandi 2003] Nandi, D.; Lightcap, E.S.; Koo, Y.K.; Lu, X.; Quancard, J.; Silverman, R.B. Purification and inactivation of 3-hydroxyanthranilic acid 3,4-dioxygenase from beef liver (2003), Int. J. Biochem. Cell Biol., 35, 1085-1097.
[Colabroy 2005] Colabroy, K.L.; Zhai, H.; Li, T.; Ge, Y.; Zhang, Y.; Liu, A.; Ealick, S.E.; McLafferty, F.W.; Begley, T.P. The mechanism of inactivation of 3-hydroxyanthranilate-3,4-dioxygenase by 4-chloro-3-hydroxyanthranilate (2005), Biochemistry, 44, 7623-7631.
[Zhang 2005] Zhang, Y.; Colabroy, K.L.; Begley, T.P.; Ealick, S.E. Structural studies on 3-hydroxyanthranilate-3,4-dioxygenase: the catalytic mechanism of a complex oxidation involved in NAD biosynthesis (2005), Biochemistry, 44, 7632-7643.
[Comai 2005] Comai, S.; Costa, C.V.; Ragazzi, E.; Bertazzo, A.; Allegri, G. The effect of age on the enzyme activities of tryptophan metabolism along the kynurenine pathway in rats (2005), Clin. Chim. Acta, 360, 67-80.
[Maharaj 2006] Maharaj, H.; Maharaj, D.S.; Daya, S. Acetylsalicylic acid and acetaminophen protect against oxidative neurotoxicity (2006), Metab. Brain Dis., 21, 189-199.
[Li 2006] Li, X.; Guo, M.; Fan, J.; Tang, W.; Wang, D.; Ge, H.; Rong, H.; Teng, M.; Niu, L.; Liu, Q.; Hao, Q. Crystal structure of 3-hydroxyanthranilic acid 3,4-dioxygenase from Saccharomyces cerevisiae: a special subgroup of the type III extradiol dioxygenases (2006), Protein Sci., 15, 761-773.
[Dilovic 2009] Dilovic, I.; Gliubich, F.; Malpeli, G.; Zanotti, G.; Matkovic-Calogovic, D. Crystal structure of bovine 3-hydroxyanthranilate 3,4-dioxygenase (2009), Biopolymers, 91, 1189-1195.
[Pidugu 2017] Pidugu, L.S.; Neu, H.; Wong, T.L.; Pozharski, E.; Molloy, J.L.; Michel, S.L.; Toth, E.A. Crystal structures of human 3-hydroxyanthranilate 3,4-dioxygenase with native and non-native metals bound in the active site (2017), Acta Crystallogr. Sect. D, 73, 340-348 .
[Brkic 2015] Brkic, H.; Kovacevic, B.; Tomic, S. Human 3-hydroxyanthranilate 3,4-dioxygenase dynamics and reaction, a multilevel computational study (2015), Mol. Biosyst., 11, 898-907 .
[Yang 2018] Yang, Y.; Liu, F.; Liu, A. Adapting to oxygen 3-hydroxyanthrinilate 3,4-dioxygenase employs loop dynamics to accommodate two substrates with disparate polarities (2018), J. Biol. Chem., 293, 10415-10424 .
[Wang 2020] Wang, Y.; Liu, K.F.; Yang, Y.; Davis, I.; Liu, A. Observing 3-hydroxyanthranilate-3,4-dioxygenase in action through a crystalline lens (2020), Proc. Natl. Acad. Sci. USA, 117, 19720-19730.